GDP-4-acetamido-4,6-dideoxy-alpha-D-mannose (cpd31269) in ModelSEED biochemistry

formula C18H26N6O15P2, charge -2, mass 630.1088; SMILES CC(=O)N[C@H]1[C@H](O)[C@H](O)[C@@H](OP(=O)([O-])OP(=O)([O-])OC[C@H]2O[C@@H](n3cnc4c(=O)[nH]c(N)nc43)[C@H](O)[C@@H]2O)O[C@@H]1C; InChIKey QYYLCPNKZRMSFL-XEDXKBCUSA-L

Synonyms: GDP-4-acetamido-4,6-dideoxy-alpha-D-mannose(2-); GDP-4-acetamido-4-amino-4,6-dideoxy-alpha-D-mannose; GDP-4-acetamido-4-deoxy-alpha-D-rhamnose; GDP-D-Rha4NAc; GDP-N-acetyl-alpha-D-perosamine; guanosine 5'-[3-(4-acetamido-4,6-dideoxy-alpha-D-mannopyranose) diphosphate]

KEGG C20672; MetaCyc CPD-15537; ChEBI 73997

Formed in:
- Acetyl-CoA + 4-amino-4,6-dideoxy-D-mannose <=> CoA + H+ + GDP-4-acetamido-4,6-dideoxy-alpha-D-mannose (rxn40293, EC 2.3.1.227)
Consumed in:
- GDP-4-acetamido-4,6-dideoxy-alpha-D-mannose + alpha-L-Fuc-(1->4)-beta-D-Glc-(1->3)-alpha-D-GalNAc-PP-Und <=> GDP + H+ + alpha-D-Rha4NAc-(1->3)-alpha-L-Fuc-(1->4)-beta-D-Glc-(1->3)-alpha-D-GalNAc-PP-Und (rxn59005)